# fructoselysine 6-kinase
KEGG ortholog K10710
Symbol: frlD
EC: 2.7.1.218

Reactions catalysed:
  Fructoselysine + ATP <=> Fructoselysine 6-phosphate + ADP (R08124)

Functional classification:
  KEGG Orthology (KO) > Not Included in Pathway or Brite > Unclassified: metabolism > Enzymes with EC numbers
  Enzymes > 2. Transferases > 2.7  Transferring phosphorus-containing groups > 2.7.1  Phosphotransferases with an alcohol group as acceptor > 2.7.1.218  fructoselysine 6-kinase

Genes in model organisms:
  Escherichia coli K-12 MG1655: frlD
  Bacillus subtilis subsp. subtilis 168: frlD

Cross-references:
  COG: COG0524

References:
  Wiame E et al. Identification of a pathway for the utilization of the Amadori product fructoselysine in Escherichia coli. J Biol Chem 277:42523-9 (2002) doi:10.1074/jbc.M200863200
